Reaction catalysed:
- 2 glutathione + H2O2 = glutathione disulfide + 2 H2O
Rhea reactions: 2 glutathione + H2O2 = glutathione disulfide + 2 H2O (RHEA:16833)
Cofactors recorded on its proteins: Cu(2+) (4)

Swiss-Prot proteins (77 in 34 organisms):
- Arabidopsis thaliana (Mouse-ear cress): GPX2 (O04922), GPX3 (O22850), GPX4 (Q8L910), GPX5 (Q9LYB4), GPX7 (Q9SZ54), GPX8 (Q8LBU2)
- Bos taurus (Bovine): GPX1 (P00435), GPX3 (P37141), GPX4 (Q9N2J2)
- Brugia malayi (Filarial nematode worm): P67877
- Brugia pahangi (Filarial nematode worm): P67878
- Caenorhabditis elegans: gpx-1 (O02621), gpx-2 (O62327), gpx-3 (Q95003)
- Callithrix jacchus (White-tufted-ear marmoset) (Simia Jacchus): GPX1 (Q0EF99), GPX2 (Q0EF98), GPX4 (Q32QL6)
- Chlamydomonas reinhardtii (Chlamydomonas smithii): GPX (P83564), GPX5 (O22448)
- Danio rerio (Zebrafish) (Brachydanio rerio): gpx8 (Q7ZV14)
- Dirofilaria immitis (Canine heartworm): P52033
- Escherichia coli (strain K12): btuE (P06610)
- Helianthus annuus (Common sunflower): GPXHA-1 (O23970)
- Homo sapiens (Human): CP (P00450), GPX1 (P07203), GPX2 (P18283), GPX3 (P22352), GPX4 (P36969), GPX6 (P59796)
- Hylobates lar (Lar gibbon) (White-handed gibbon): GPX1 (Q4AEI2), GPX2 (Q4AEH9), GPX3 (Q4AEH5), GPX4 (Q4AEH1)
- Lactiplantibacillus plantarum (Lactobacillus plantarum): C0HLL8
- Lactococcus lactis subsp. cremoris (strain MG1363): gpo (O32770)
- Lactococcus lactis subsp. lactis (strain IL1403) (Streptococcus lactis): gpo (Q9CFV1)
- Macaca fuscata fuscata (Japanese macaque): GPX1 (Q865R2), GPX2 (Q4AEH8), GPX3 (Q4AEH4), GPX4 (Q4AEH0)
- Molluscum contagiosum virus subtype 1 (MOCV) (MCVI): GPX1 (Q98234)
- Mus musculus (Mouse): Cp (Q61147), Gpx1 (P11352), Gpx2 (Q9JHC0), Gpx3 (P46412), Gpx4 (O70325), Gpx6 (Q91WR8)
- Oryctolagus cuniculus (Rabbit): GPX1 (P11909)
- Ovis aries (Sheep): CP (Q9XT27)
- Pan troglodytes (Chimpanzee): GPX1 (Q0EFA0)
- Pinus pinaster (Maritime pine): P81087
- Pongo pygmaeus (Bornean orangutan): GPX1 (Q4AEI3), GPX2 (Q4AEI0), GPX3 (Q5RFG3), GPX4 (Q4AEH2)
- Procambarus clarkii (Red swamp crayfish) (Cambarus clarkii): GPx (G9JJU2)
- Pseudomonas wisconsinensis: gpwA (O08368)
- Rattus norvegicus (Rat): Cp (P13635), Gpx1 (P04041), Gpx2 (P83645), Gpx3 (P23764), Gpx4 (P36970), Gpx6 (Q64625)
- Saccharomyces cerevisiae (strain ATCC 204508 / S288c) (Baker's yeast): GRX1 (P25373), GRX2 (P17695), GPX1 (P36014), URE2 (P23202)
- Sapajus apella (Brown-capped capuchin) (Cebus apella): GPX1 (Q4AEI1), GPX2 (Q4AEH7), GPX3 (Q4AEH3)
- Schistosoma mansoni (Blood fluke): GPX1 (Q00277)
- Sus scrofa (Pig): GPX1 (Q8MJ14), GPX4 (P36968)
- Tetraodon nigroviridis (Spotted green pufferfish) (Chelonodon nigroviridis): gpx8 (Q4RSM6)
- Wuchereria bancrofti: P35666
- Xenopus laevis (African clawed frog): gpx8-a (Q6IRC8), gpx8-b (Q5U583)

This is EC 1.11.1.9, glutathione peroxidase.
Class: Oxidoreductases (EC 1.-.-.-) > Acting on a peroxide as acceptor (EC 1.11.-.-) > Peroxidases (EC 1.11.1.-)
Comments:
- Steroid and lipid hydroperoxides, but not the product of reaction of EC 1.13.11.12 on phospholipids, can act as acceptor, but more slowly than H2O2 (cf. EC 1.11.1.12).
